Organism: Homo sapiens

Regulation collected from pathway and interaction resources:
- LAG3 (Lymphocyte activation gene 3 protein) inhibits [this complex] [SIGNOR; PMID 35413245]

Target: CHEBI:166824+CHEBI:53000+HLA-DMA+HLA-DMB
Identifier: complex of CHEBI:166824_CHEBI:53000_P28067_P28068